Organism: Homo sapiens
Source: CellTypist, cell subtype

Members (5):
1. CD24, CTAG2, MS4A1, MYO1C, SYCP1

Category: Transitional B cells